# Trichomegaly
KEGG disease H01905
Category: Skin disease

Eyelash trichomegaly is defined as eyelashes which are found to be of increased length, thickness, and pigmentation. It can be present at birth as part of variety congenital syndromes or as a benign familial trait. Congenital syndromes that include eyelash trichomegaly as a defining diagnostic feature, are Oliver-McFarlane syndrome and Cornelia de Lange syndrome. It has been identified that mutations in FGF5 underlie the trichomegaly. There are also acquired conditions and drugs that are known to cause eyelash trichomegaly. For example, acquired conditions, such as allergic rhinitis, atopic dermatitis, HIV infection, and certain eye diseases, have commonly been reported to be associated with increased length of the eyelashes.

Genes
FGF5 (fibroblast growth factor 5)

Pathways
Calcium signaling pathway (hsa04020)
MAPK signaling pathway (hsa04010)

Classification
Human diseases in ICD-11 classification > 20 Developmental anomalies > Multiple developmental anomalies or syndromes > LD27  Syndromes with skin or mucosal anomalies as a major feature

Comment
See also H01898 PNPLA6-related disorders and H00631 Cornelia de Lange syndrome.

Cross-references
ICD-11: LD27.0Y
OMIM: 190330

References
Paul LJ et al. Eyelash trichomegaly: review of congenital, acquired, and drug-associated etiologies for elongation of the eyelashes. Int J Dermatol 51:631-46; quiz 643-4, 646 (2012) doi:10.1111/j.1365-4632.2011.05315.x
Higgins CA et al. FGF5 is a crucial regulator of hair length in humans. Proc Natl Acad Sci U S A 111:10648-53 (2014) doi:10.1073/pnas.1402862111
